pyridaben
organism not stated, Comparative Toxicogenomics Database, MeSH C428725

Pyridaben results in decreased expression of:
- CCL2, KDR (PMID 21788198)

Pyridaben affects the expression of:
- PLAUR, SERPINE1 (PMID 21788198)
